Candidate Homo sapiens genes, from OCR of the figure and alias matching: IL2RA, JAK1, JAK3, PBK, PTEN, STAT6, SMAD2, SMAD3, SMAD1, SMAD5, SMAD4
Candidate Mus musculus genes, from OCR of the figure and alias matching: Il2ra, Jak1, Jak3, ras, Pbk, Pten, Stat6, Smad2, Smad3, Smad1, Smad5, Smad4

Caption: Anti-inflammatory signaling pathways influenced by free zinc. (a) TGFβ signaling is dependent on a dynamic on and off switch in Smad activity. Free zinc is a cofactor in Smad proteins and promote Smad 2/3 nuclear translocation and transcriptional activity. (b) zinc regulates IL-2 signaling pathway via blocking MAP kinase phosphatase (MKP) in extracellular signal-regulated kinases (ERK) 1/2 pathways and Phosphatase and tensin homologue (PTEN) which opposes phosphoinositide 3-kinase (PI3K) function in PI3k/Akt pathway. (c) free zinc phosphorylates STAT6 and promotes translocation of STAT dimers into the nucleus, hence promote the anti-inflammatory effects of Il-4.
Paper: Zinc in Infection and Inflammation. Nour Zahi Gammoh, et al. Nutrients. 2017 Jun;9(6):624. PMC5490603, F3
Pathway figure: Anti-inflammatory signaling pathways influenced by free zinc
